Urea
Oreochromis niloticus, Comparative Toxicogenomics Database, MeSH D014508

Effects on cell and tissue processes:
- [Chlorpyrifos results in decreased urate metabolic process] which results in increased abundance of Urea, in Serum (PMID 32470510)
- [Chlorpyrifos results in decreased urate metabolic process] which results in increased abundance of Urea, in Blood (PMID 32371257)
- Menthol inhibits the reaction [[Chlorpyrifos results in decreased urate metabolic process] which results in increased abundance of Urea], in Blood (PMID 32371257)
- [Menthol results in decreased urate metabolic process] which results in decreased abundance of Urea, in Serum (PMID 32371257)
